Pathway: L-lysine biosynthesis via DAP pathway
Organism: Chlamydia trachomatis serovar L2 (strain ATCC VR-902B / DSM 19102 / 434/Bu)

Class: Amino-acid biosynthesis

Sub-pathway: LL-2,6-diaminopimelate from (S)-tetrahydrodipicolinate (aminotransferase route)
Step 1 of 1: LL-diaminopimelate aminotransferase, gene dapL (CTL0646), UniProt B0B7W0, EC 2.6.1.83
  (2S,6S)-2,6-diaminopimelate + 2-oxoglutarate = (S)-2,3,4,5-tetrahydrodipicolinate + L-glutamate + H2O + H(+) [RHEA:23988]
  Cofactors: pyridoxal 5'-phosphate
  Function: Involved in the synthesis of meso-diaminopimelate (m-DAP or DL-DAP), required for both lysine and peptidoglycan biosynthesis. Catalyzes the direct conversion of tetrahydrodipicolinate to LL-diaminopimelate.
  Evidence for the pathway: by sequence model

Sub-pathway: DL-2,6-diaminopimelate from LL-2,6-diaminopimelate
Step 1 of 1: Diaminopimelate epimerase, gene dapF (CTL0689), UniProt B0B802, EC 5.1.1.7
  (2S,6S)-2,6-diaminopimelate = meso-2,6-diaminopimelate [RHEA:15393]
  Location: Cytoplasm
  Function: Catalyzes the stereoinversion of LL-2,6-diaminopimelate (L,L-DAP) to meso-diaminopimelate (meso-DAP), a precursor of L-lysine and an essential component of the bacterial peptidoglycan.
  Evidence for the pathway: by sequence model
